EC 1.1.1.36: acetoacetyl-CoA reductase (BRENDA) (part 2 of 2)
Reaction: (R)-3-hydroxyacyl-CoA + NADP+ = 3-oxoacyl-CoA + NADPH + H+

Zhang, J.; Hao, N.; Chen, G.Q. Effect of expressing polyhydroxybutyrate synthesis genes (phbCAB) in Streptococcus zooepidemicus on production of lactic acid and hyaluronic acid (2006), Appl. Microbiol. Biotechnol., 71, 222-227.
Organisms: Streptococcus equi
Protein: Streptococcus equi zooepidemicus
Substrates and products: acetoacetyl-CoA + NADH + H+ -> L-3-hydroxybutyryl-CoA + NAD+
Specific activity: 1.23 µmol/min/mg (enzyme from recombinant strain, monitored at 340 nm by the depletion of NADPH during the reaction.)
Cloning: expressed in Escherichia coli strain JM109
Names used: acetoacetyl-CoA reductase; PhbB

Qiu, Y.Z.; Han, J.; Guo, J.J.; Chen, G.Q. Production of poly(3-hydroxybutyrate-co-3-hydroxyhexanoate) from gluconate and glucose by recombinant Aeromonas hydrophila and Pseudomonas putida (2005), Biotechnol. Lett., 27, 1381-1386.
Organisms: Aeromonas hydrophila, Aeromonas hydrophila 4AK4, Pseudomonas putida
Substrates and products: acetoacetyl-CoA + NADH + H+ -> L-3-hydroxybutyryl-CoA + NAD+ [Pseudomonas putida, Aeromonas hydrophila, Aeromonas hydrophila 4AK4]
Names used: PhaB [Pseudomonas putida, Aeromonas hydrophila]

Ylianttila, M.S.; Pursiainen, N.V.; Haapalainen, A.M.; Juffer, A.H.; Poirier, Y.; Kalervo Hiltunen, J.; Glumoff, T. Crystal structure of yeast peroxisomal multifunctional enzyme: structural basis for substrate specificity of (3R)-hydroxyacyl-CoA dehydrogenase units (2006), J. Mol. Biol., 358, 1286-1295.
Organisms: Candida tropicalis
Substrates and products: (3R)-hydroxybutyryl-CoA + NAD+ -> 3-oxobutylryl-CoA + NADH; (3R)-hydroxydecanoyl-CoA + NAD+ -> 3-oxodecanoyl-CoA + NADH; acetoacetyl-CoA + NADH + H+ -> L-3-hydroxybutyryl-CoA + NAD+
Subunits: heterodimer (residues 1-313 and 314-604 forming the dehydrogenase A and B units, respectively)
Crystal structure: hanging-drop vapour diffusion
Cloning: expressed in Escherichia coli
Purification: Resource S cation exchange chromatography and Superdex 200 HR 10/30 column chromatography
Names used: (3R)-hydroxyacyl-CoA dehydrogenase

Liu, Q.; Ouyang, S.P.; Chung, A.; Wu, Q.; Chen, G.Q. Microbial production of R-3-hydroxybutyric acid by recombinant E. coli harboring genes of phbA, phbB, and tesB (2007), Appl. Microbiol. Biotechnol., 76, 811-818.
Organisms: Cupriavidus necator, no activity in Escherichia coli, no activity in Escherichia coli DH5-alpha
Protein: gene phbB [Cupriavidus necator]; strain DH5alpha [no activity in Escherichia coli, no activity in Escherichia coli DH5-alpha]
Natural substrates and products: (R)-3-hydroxybutyryl-CoA + NADPH + H+ <=> 3-oxobutyryl-CoA + NADP+ [Cupriavidus necator]
Cofactors: NADP+ [Cupriavidus necator]; NADPH [Cupriavidus necator]
Specific activity: 0.53-0.62 µmol/min/mg (recombinant enzyme in transformed Escherichia coli strain DH5alpha) [Cupriavidus necator]
pH optimum: 7.5 (assay at) [Cupriavidus necator]
Temperature optimum: 25 °C (assay at) [Cupriavidus necator]
Cloning: gene phbB, functional expression in Escherichia coli strains BW25113 and DH5alpha, co-expression with genes phbA and tesB, encoding beta-ketothiolase and thioesterase II, respectively, to reconstruct the R-3-hydroxybutyric acid production pathway, optimization of culture conditions, overview [Cupriavidus necator]
Names used: acetoacetyl CoA reductase [Cupriavidus necator]; PhbB [Cupriavidus necator]

Abd-El-haleem, D.; Amara, A.; Zaki, S.; Abulhamd, A.; Abulreesh, G. Biosynthesis of biodegradable polyhydroxyalkanotes biopolymers in genetically modified yeasts (2007), Int. J. Environ. Sci. Technol., 4, 513-520.
Organisms: Cupriavidus necator
Protein: gene phbB
Natural substrates and products: (R)-3-hydroxybutyryl-CoA + NADPH + H+ <=> 3-oxobutyryl-CoA + NADP+
Cofactors: NADP+; NADPH
Cloning: gene phbB, functional expression of the phaABCRe operon containing genes phbA, phbB and phbC of the PHA biosynthetic pathway of Ralstonia eutropha, which encode beta-ketothiolase, NADPH-linked acetoacetyl-CoA reductase and PHA synthase, respectively, in Saccharomyces cerevisiae strain INVSc1/PHA1 and in non-convenient Kloeckera spp. strain KY1/PHA, reconstruction of the PHA biosynthetic pathway leading to accumulation of poly-3-hydroxybutyrate and copolymer poly-(3-hydroxybutyrate-co-poly-3-hydroxyvalerate), respectively, overview
Names used: NADPH-linked acetoacetyl-CoA reductase; PhbB

Hiltunen, J.K.; Wenzel, B.; Beyer, A.; Erdmann, R.; Fossa, A.; Kunau, W.H. Peroxisomal multifunctional beta-oxidation protein of Saccharomyces cerevisiae. Molecular analysis of the fox2 gene and gene product (1992), J. Biol. Chem., 267, 6646-6653.
Organisms: Saccharomyces cerevisiae, Saccharomyces cerevisiae fox2
Protein: fox2 mutant strain [Saccharomyces cerevisiae, Saccharomyces cerevisiae fox2]
Natural substrates and products: D-3-hydroxyacyl-CoA + NAD+ -> 3-ketoacyl-CoA + NADH + H+ [Saccharomyces cerevisiae, Saccharomyces cerevisiae fox2]
Variants: truncated version (truncated version (lacking the carboxyl-terminal 271 amino acids). The truncated form contains only the D-3-hydroxyacyl-CoA dehydrogenase activity) [Saccharomyces cerevisiae]
Purification: the FOX2 gene is overexpressed from a multicopy vector (YEp352) in Saccharomyces cerevisiae and the gene product purified to apparent homogenity. A truncated version of MFP lacking 271 carboxyl-terminal amino acids is also overexpressed and purified [Saccharomyces cerevisiae]
Names used: D-3-hydroxyacyl-CoA dehydrogenase (part of the multifunctional protein (MFP) containing crotonase, L-3-hydroxyacyl-CoA dehydrogenase, 2-enoyl-CoA hydratase 2 and 3-hydroxyacyl-CoA epimerase) [Saccharomyces cerevisiae]

Qin, Y.M.; Marttila, M.S.; Haapalainen, A.M.; Siivari, K.M.; Glumoff, T.; Hiltunen, J.K. Yeast peroxisomal multifunctional enzyme: (3R)-hydroxyacyl-CoA dehydrogenase domains A and B are required for optimal growth on oleic acid (1999), J. Biol. Chem., 274, 28619-28625.
Organisms: Candida tropicalis, Homo sapiens, Saccharomyces cerevisiae
Protein: alignment of nucleotide-binding site from human MFE-2 with Saccharomyces cerevisiae and Candida tropicalis MFE-2 shown [Candida tropicalis, Homo sapiens, Saccharomyces cerevisiae]
Substrates and products: (3R)-3-hydroxydecanoyl-CoA + NADP+ -> 3-oxodecanoyl-CoA + NADPH + H+ ((3R)-hydroxyacyl-CoA dehydrogenase) [Candida tropicalis]; (3R)-hydroxybutyryl-CoA + NADP+ -> 3-oxobutyryl-CoA + NADPH + H+ [Candida tropicalis]; (3R)-hydroxyhexadecanoyl-CoA + NADP+ -> 3-oxohexadecanoyl-CoA + NADPH + H+ [Candida tropicalis]
KM: 0.0054 mM for (3R)-3-hydroxydecanoyl-CoA (A+/B+CtMFE-2(h2delta)) [Candida tropicalis]; 0.0054 mM for (3R)-3-hydroxydecanoyl-CoA (A-/B-CtMFE-2(hdelta2deltabdelta)) [Candida tropicalis]; 0.0058 mM for (3R)-3-hydroxydecanoyl-CoA (A-/B+CtMFE-2(hdelta2deltaadelta)) [Candida tropicalis]; 0.024 mM for (3R)-hydroxyhexadecanoyl-CoA (A+/B+CtMFE-2(h2delta)) [Candida tropicalis]; 0.024 mM for (3R)-hydroxyhexadecanoyl-CoA (A-/B-CtMFE-2(hdelta2deltabdelta)) [Candida tropicalis]; 0.025 mM for (3R)-hydroxyhexadecanoyl-CoA (A-/B+CtMFE-2(hdelta2deltabdelta)) [Candida tropicalis]; 0.055 mM for (3R)-hydroxybutyryl-CoA (A+/B+CtMFE-2(h2delta)) [Candida tropicalis]; 0.055 mM for (3R)-hydroxybutyryl-CoA (A-/B+CtMFE-2(hdelta2deltaadelta)) [Candida tropicalis]
kcat: 3-6 s-1 for (3R)-hydroxyhexadecanoyl-CoA (A-/B-CtMFE-2(hdelta2delta)) [Candida tropicalis]; 12 s-1 for (3R)-hydroxyhexadecanoyl-CoA (A-/B+CtMFE-2(hdelta2deltaadelta)) [Candida tropicalis]; 17 s-1 for (3R)-3-hydroxydecanoyl-CoA (A-/B+CtMFE-2(hdelta2deltaadelta)) [Candida tropicalis]; 29 s-1 for (3R)-hydroxybutyryl-CoA (A-/B+CtMFE-2(hdelta2deltaadelta)) [Candida tropicalis]; 31 s-1 for (3R)-hydroxybutyryl-CoA (A+/B+CtMFE-2(h2delta)) [Candida tropicalis]; 33 s-1 for (3R)-3-hydroxydecanoyl-CoA (A-/B-CtMFE-2(hdelta2delta)) [Candida tropicalis]; 41 s-1 for (3R)-hydroxyhexadecanoyl-CoA (A+/B+CtMFE-2(h2delta)) [Candida tropicalis]; 53 s-1 for (3R)-3-hydroxydecanoyl-CoA (A+/B+CtMFE-2(h2delta)) [Candida tropicalis]
Specific activity: 0.08 µmol/min/mg ((3R)-hydroxyacyl-CoA dehydrogenase, Hs MFE-2) [Homo sapiens]; 0.5 µmol/min/mg ((3R)-hydroxyacyl-CoA dehydrogenase, Sc A-/B+) [Saccharomyces cerevisiae]; 0.9 µmol/min/mg ((3R)-hydroxyacyl-CoA dehydrogenase, Sc B-/A+) [Saccharomyces cerevisiae]; 1.3 µmol/min/mg ((3R)-hydroxyacyl-CoA dehydrogenase, Sc MFE-2) [Saccharomyces cerevisiae]; 125 µmol/min/mg (last purification step, 5.9fold purification. Candida tropicalis recombinant (3R)-hydroxyacyl-CoA dehydrogenase [CiMFE-2(h2delta)] from Escherichia coli) [Candida tropicalis]
Localisation: peroxisome [Homo sapiens, Saccharomyces cerevisiae, Candida tropicalis]
Variants: A+/B+CtMFE-2(h2delta) (recombinant enzyme) [Candida tropicalis]; A-/B+CtMFE-2(hdelta2deltaadelta) (domain A deleted) [Candida tropicalis]; A-/B-CtMFE-2(hdelta2deltabdelta) (domain A and B deleted) [Candida tropicalis]; G16S (site-directed mutagenesis) [Saccharomyces cerevisiae]; G329S (site-directed mutagenesis) [Saccharomyces cerevisiae]; the Candida tropicalis MFE-2 with a deleted hydratase 2 domain (Ct MFE-2(h2delta)) and mutational variants of the A and B domains (Ct MFE-2(h2deltaadelta), Ct MFE-2(h2deltabdelta), and Ct MFE-2(h2deltaadeltabdelta)) are overexpressed and characterized [Candida tropicalis]
Cloning: cloned into the yeast expression plasmid pYE352, Saccharomyces cerevisiae fox-2 cells, devoid of Sc MFE-2, transformed with pYE352::ScMFE-2(adelta) and pYE352::ScMFE-2(bdelta). The recombinant (3R)-hydroxyacyl-CoA dehydrogenase [CiMFE-2(h2delta)] transformed into Escherichia coli [Candida tropicalis]
Purification: Candida tropicalis recombinant (3R)-hydroxyacyl-CoA dehydrogenase [CiMFE-2(h2delta)] from Escherichia coli [Candida tropicalis]
Names used: (3R)-hydroxyacyl-CoA dehydrogenase (domain of multifunctional enzyme type 2 (MFE-2), (3R)-hydroxyacyl-CoA dehydrogenase/2-enoyl-CoA hydratase 2) [Homo sapiens, Saccharomyces cerevisiae, Candida tropicalis]

Zhao, W.; Chen, G. Production and characterization of terpolyester poly(3-hydroxybutyrate-co-3-hydroxyvalerate-co-3-hydroxyhexanoate) by recombinant Aeromonas hydrophila 4AK4 harboring genes phaAB (2007), Process Biochem., 42, 1342-1347.
Organisms: Cupriavidus necator
Protein: gene phbB
Natural substrates and products: (R)-3-hydroxybutyryl-CoA + NADPH + H+ <=> 3-oxobutyryl-CoA + NADP+
Cofactors: NADP+; NADPH (dependent on)
Cloning: functional co-expression of PHA synthesis genes phaAB in Aeromonas hydrophila 4AK4 encoding beta-ketothiolase and the NADPH-dependent acetoacetyl-CoA reductase, leading to production of terpolyester poly(3-hydroxybutyrate-co-3-hydroxyvalerate-co-3-hydroxyhexanoate), addition of propionate alters the monomer composition of the polymer, overview
Names used: NADPH-dependent acetoacetyl-CoA reductase; PhbB

Beaudoin, F.; Wu, X.; Li, F.; Haslam, R.P.; Markham, J.E.; Zheng, H.; Napier, J.A.; Kunst, L. Functional characterization of the Arabidopsis beta-ketoacyl-coenzyme A reductase candidates of the fatty acid elongase (2009), Plant Physiol., 150, 1174-1191.
Organisms: Arabidopsis thaliana
Protein: isozymes KCR1 and KCR2
Natural substrates and products: KCR catalyzes the first reduction during elongation of very-long-chain fatty acids, VLCFA, precursors of sphingolipids, triacylglycerols, cuticular waxes, and suberin in plants
Specific activity: fatty acid and cuticular wax composition in wild-type and mutant plants, overview
Function: metabolism (KCR catalyzes the first reduction during elongation of very-long-chain fatty acids, VLCFA, precursors of sphingolipids, triacylglycerols, cuticular waxes, and suberin in plants, but only AtKCR1 is a functional KCR isoform involved in microsomal fatty acid elongation); physiological function (suppressed KCR activity results in a reduction of cuticular wax load and affects VLCFA composition of sphingolipids, seed triacylglycerols, and root glycerolipids)
Localisation: endoplasmic reticulum
Source tissue: embryo (developing, KCR1 and KCR2); flower (KCR1 and KCR2); inflorescence stem (KCR1 and KCR2); leaf (KCR1 and KCR2); root (KCR1); silique (KCR1 and KCR2)
Variants: loss of AtKCR1 function results in embryo lethality, which cannot be rescued by AtKCR2 expression using the AtKCR1 promoter. Disruption of the AtKCR2 gene has no obvious phenotypic effect. Suppressed KCR activity results in a reduction of cuticular wax load and affects VLCFA composition of sphingolipids, seed triacylglycerols, and root glycerolipids, phenotypes, detailed overview
Cloning: isozymes KCR1 and KCR2, DNA and amino acid sequence determination, expression analysis, complementation of the yeast ybr159D mutant only isozyme KCR1, overview
Names used: beta-ketoacyl reductase; beta-ketoacyl-coenzyme A reductase; KCR

Han, J.; Lu, Q.; Zhou, L.; Liu, H.; Xiang, H. Identification of the polyhydroxyalkanoate (PHA)-specific acetoacetyl coenzyme A reductase among multiple FabG paralogs in Haloarcula hispanica and reconstruction of the PHA biosynthetic pathway in Haloferax volcanii (2009), Appl. Environ. Microbiol., 75, 6168-6175.
Organisms: Haloarcula hispanica, Haloarcula hispanica DSM 4426
Protein: G0HY85 (or ATCC 33960, gene fabG1) [Haloarcula hispanica, Haloarcula hispanica DSM 4426]
Natural substrates and products: acetoacetyl-CoA + NADPH + H+ -> (R)-3-hydroxybutyryl-CoA + NADP+ (FabG1 exhibits NADPH-dependent activity of acetoacetyl-CoA reductase) [Haloarcula hispanica, Haloarcula hispanica DSM 4426]
Substrates and products: acetoacetyl-CoA + NADPH + H+ -> (R)-3-hydroxybutyryl-CoA + NADP+ [Haloarcula hispanica, Haloarcula hispanica DSM 4426]
Cofactors: NADPH [Haloarcula hispanica]
Variants: disruption or knockout of fabG1 abolishes HA synthesis, and complementation of the DELTAfabG1 mutant with the fabG1 gene restores both PHA synthesis capability and the NADPH-dependent acetoacetyl-CoA reductase activity. Heterologous coexpression of the PHA synthase genes, phaEC together with fabG1, but not its five paralogs, reconstructs the PHA biosynthetic pathway in Haloferax volcanii, a PHA-defective haloarchaeon [Haloarcula hispanica]
Cloning: gene fabG1, DNA sequence determination and analysis, expression in the fabG1-deficient mutant, phylogenetic tree, sequence comparison of FabG1 to FabG6 [Haloarcula hispanica]
Names used: FabG belongs to the short-chain dehydrogenase/reductase superfamily, whose members are homologous in sequence and have several conserved motifs [Haloarcula hispanica]; PHA-specific acetoacetyl-CoA reductase [Haloarcula hispanica]; polyhydroxyalkanoate-specific acetoacetyl coenzyme A reductase [Haloarcula hispanica]

Matsumoto, K.; Tanaka, Y.; Watanabe, T.; Motohashi, R.; Ikeda, K.; Tobitani, K.; Yao, M.; Tanaka, I.; Taguchi, S. Directed evolution and structural analysis of NADPH-dependent acetoacetyl coenzyme A (acetoacetyl-CoA) reductase from Ralstonia eutropha reveals two mutations responsible for enhanced kinetics (2013), Appl. Environ. Microbiol., 79, 6134-6139.
Organisms: Cupriavidus necator, Cupriavidus necator H16 / ATCC 23440 / NCIB 10442 / S-10-1
Protein: phaB (P14697) [Cupriavidus necator, Cupriavidus necator H16 / ATCC 23440 / NCIB 10442 / S-10-1]
Natural substrates and products: (R)-3-hydroxyacyl-CoA + NADP+ <=> 3-oxoacyl-CoA + NADPH + H+ [Cupriavidus necator, Cupriavidus necator H16 / ATCC 23440 / NCIB 10442 / S-10-1]
Cofactors: NADP+ (dependent on) [Cupriavidus necator]; NADPH [Cupriavidus necator]
Function: PhaB forms a ternary complex with NADPH and acetoacetyl-CoA [Cupriavidus necator]
Variants: directed evolution and structural analysis of NADPH-dependent acetoacetyl-CoA reductase reveals two mutations responsible for enhanced kinetics, enzyme mutant is engineered by means of directed evolution consisting of an error-prone PCR-mediated mutagenesis and a P(3HB) accumulation-based in vivo screening system using Escherichia coli. Comparative three-dimensional structural analysis of wild-type PhaB and highly active PhaB mutants reveals that the beneficial mutations affect the flexibility around the active site, which in turn play an important role in substrate recognition. Both the kinetic analysis and crystal structure data support the conclusion that PhaB forms a ternary complex with NADPH and acetoacetyl-CoA [Cupriavidus necator]; Q47L (random mutagenesis, the mutant exhibits a kcat value 2.4fold higher compared to the wild-type enzyme, enhanced activity, and enhanced P(3HB) accumulation when expressed in recombinant Corynebacterium glutamicum. The mutation affects the interaction with substrates, resulting in the acquirement of enhanced activity) [Cupriavidus necator]; T173S (random mutagenesis, the mutant exhibits a kcat value 3.5fold higher compared to the wild-type enzyme, enhanced activity, and enhanced P(3HB) accumulation when expressed in recombinant Corynebacterium glutamicum. The mutation affects the interaction with substrates, resulting in the acquirement of enhanced activity) [Cupriavidus necator]
Subunits: tetramer [Cupriavidus necator]
pH optimum: 8 (assay at) [Cupriavidus necator]
Temperature optimum: 30 °C (assay at) [Cupriavidus necator]
Crystal structure: purified recombinant His-tagged wild-type and mutant enzymes in complex with NADP+ and acetoacetyl-CoA, wild-type protein crystals grow from 0.1 M MES, pH 7.1, 0.9 mM NADP+, 0.9 mM acetoacetyl-CoA, 1.6 M ammonium sulfate, and 10% 1,4-dioxane, mutant crystals grow from 0.6-1.2 M sodium-potassium tartrate, 0.16-0.20 M lithium sulfate, and 0.1 M CHES, pH 8.9-9.9, X-ray diffraction structure determination and analysis at 1.8 A and 2.0-2.9 A resolution, respectively, molecular replacement method using the structure of FabG from Escherichia coli, PDB ID 1I01, as the search probe [Cupriavidus necator]
Cloning: gene phaB, recombinant expression in Corynebacterium glutamicum strain ATCC 13803, recombinant expression of His6-tagged wild-type and mutant enzymes in Escherichia coli strain BL21(DE3) [Cupriavidus necator]
Purification: recombinant His6-tagged wild-type and mutant enzymes from Escherichia coli strain BL21(DE3) by nickel affinity chromatography and gel filtration [Cupriavidus necator]
Names used: acetoacetyl-CoA reductase [Cupriavidus necator]; NADPH-dependent acetoacetyl coenzyme A reductase [Cupriavidus necator]; PhaB [Cupriavidus necator]

Yokoo, T.; Matsumoto, K.; Ooba, T.; Morimoto, K.; Taguchi, S. Enhanced poly(3-hydroxybutyrate) production in transgenic tobacco BY-2 cells using engineered acetoacetyl-CoA reductase (2015), Biosci. Biotechnol. Biochem., 79, 986-988.
Organisms: Cupriavidus necator, Cupriavidus necator H16 / ATCC 23440 / NCIB 10442 / S-10-1
Protein: phaB (P14697) [Cupriavidus necator, Cupriavidus necator H16 / ATCC 23440 / NCIB 10442 / S-10-1]
Natural substrates and products: (R)-3-hydroxyacyl-CoA + NADP+ <=> 3-oxoacyl-CoA + NADPH + H+ [Cupriavidus necator, Cupriavidus necator H16 / ATCC 23440 / NCIB 10442 / S-10-1]
Cofactors: NADP+ [Cupriavidus necator]; NADPH [Cupriavidus necator]
Function: metabolism (the enzyme is rate-limiting in poly(3-hydroxybutyrate) biosynthesis. Poly(3-hydroxybutyrate) (P(3HB)) is synthesized from acetyl-CoA via three successive reactions. Two molecules of acetyl-CoA are condensed into acetoacetyl-CoA by a beta-ketothiolase (PhaA). Then NADPH-dependent acetoacetyl-CoA reductase (PhaB) converts acetoacetyl-CoA into (R)-3-hydroxybutyryl-CoA (3HB-CoA), which is finally polymerized into P(3HB) by polyhydroxyalkanoate synthase (PhaC)) [Cupriavidus necator]
Variants: T173S (by random mutagenesis and high-throughput screening, enzyme mutant engineering for increased production of poly(3-hydroxybutyrate) in a Corynebacterium glutamicum expression system) [Cupriavidus necator]
Cloning: gene phaB, recombinant expression of a PhaB mutant T173s enzyme from Ralstonia eutropha in Nicotiana tabacum cv. Bright Yellow-2 cells, the mutated PhaB increases the poly(3-hydroxybutyrate) (P(3HB)) content by threefold compared to control. Plasmids pRIphaC-phaB(WT) and pRIphaCphaB(TS) are introduced into BY-2 cells using the Agrobacterium-mediated transfection method. The PhaB-catalyzed reaction is suggested to be a rate-limiting step of P(3HB) biosynthesis in tobacco BY-2 cells [Cupriavidus necator]
Application: synthesis (the engineered enzyme mutant T173S can be used for increased production of poly(3-hydroxybutyrate) in a Corynebacterium glutamicum expression system) [Cupriavidus necator]
Names used: NADPH-dependent acetoacetyl-CoA reductase [Cupriavidus necator]; PhaB [Cupriavidus necator]

Weber, S.; Salabei, J.K.; Moeller, G.; Kremmer, E.; Bhatnagar, A.; Adamski, J.; Barski, O.A. Aldo-keto Reductase 1B15 (AKR1B15): a mitochondrial human aldo-keto reductase with activity toward steroids and 3-keto-acyl-CoA conjugates (2015), J. Biol. Chem., 290, 6531-6545.
Organisms: Homo sapiens
Protein: AKR1B15 (C9JRZ8)
Natural substrates and products: acetoacetyl-CoA + NADPH + H+ <=> 3-hydroxybutyryl-CoA + NADP+
Cofactors: very poor activity with NADH; NADPH
KM: Michaelis-Menten kinetics, binding of dinucleotide cofactors to AKR1B15.1, overview; 0.0634 mM for acetoacetyl-CoA (pH 7.4, 37°C recombinant His-tagged enzyme)
kcat: 0.5 s-1 for acetoacetyl-CoA (pH 7.4, 37°C recombinant His-tagged enzyme)
kcat/KM: 10 mM-1 s-1 for acetoacetyl-CoA (pH 7.4, 37°C recombinant His-tagged enzyme)
Function: metabolism (AKR1B15.1 is a mitochondrial carbonyl reductase. Two alternatively spliced protein isoforms encoded by the human AKRgene AKR1B15 exist, the AKR1B15.1 isoform catalyzes reduction of steroids and 3-keto-acyl-CoA conjugates)
Localisation: cytosol (isozyme AKR1B15.2); mitochondrion (isozyme AKR1B15.1)
Source tissue: adipose tissue (isozymes AKR1B15.1 and AKR1B15.2); brain (fetal, very low expression of isozyme AKR1B15.2); heart (very low expression of isozymes AKR1B15.1 and AKR1B15.2); HEK-293 cell (isozymes AKR1B15.1 and AKR1B15.2); isozyme tissue-specific expression analysis, overview; ovary (low expression of isozymes AKR1B15.1 and AKR1B15.2); placenta (isozymes AKR1B15.1 and AKR1B15.2); prostate (isozyme AKR1B15.1); skeletal muscle (isozymes AKR1B15.1 and AKR1B15.2); testis (isozyme AKR1B15.1, very low expression of isozyme AKR1B15.2); thymus (isozymes AKR1B15.1 and AKR1B15.2); thyroid gland (isozyme AKR1B15.2); uterus (very low expression of isozymes AKR1B15.1 and AKR1B15.2)
pH optimum: 7.4 (assay at)
Temperature optimum: 37 °C (assay at)
Cloning: gene AKR1B15 located on chromosome 7, cloning of two isoforms: AKR1B15.1 and AKR1B15.2, DNA and amino acid sequence determination and analysis, recombinant expression of N-terminally His-tagged isozymes in Escherichia coli strain BL21(DE3), recombinant expression of C- or N-terminally c-Myctagged isozymes in HEK-293 cells
Purification: recombinant His-tagged isozymes AKR1B15.1 and AKR1B15.2 isozymes from Escherichia coli strain BL21(DE3) by nickel affinity chromatography
Names used: AKR1B15; aldo-keto reductase 1B15

Tsuda, H.; Shiraki, M.; Inoue, E.; Saito, T. Generation of poly-beta-hydroxybutyrate from acetate in higher plants: detection of acetoacetyl CoA reductase- and PHB synthase-activities in rice (2016), J. Plant Physiol., 201, 9-16.
Organisms: Kalanchoe pinnata, Zea mays, Oryza sativa
Protein: cv. Koshihikari [Oryza sativa]
Natural substrates and products: (R)-3-hydroxyacyl-CoA + NADP+ <=> 3-oxoacyl-CoA + NADPH + H+ [Zea mays, Oryza sativa, Kalanchoe pinnata]
Cofactors: NADP+ [Zea mays, Oryza sativa, Kalanchoe pinnata]; NADPH [Zea mays, Oryza sativa, Kalanchoe pinnata]
Function: metabolism (poly-3-hydroxybutyrate (PHB) is generated from from acetyl CoA by the consecutive reaction of three enzymes: beta-ketothiolase (EC 2.3.1.9), acetoacetyl CoA reductase (EC 1.1.1.36) and PHB synthase (EC 2.3.1.) in corn roots) [Zea mays]; metabolism (poly-3-hydroxybutyrate (PHB) is generated from from acetyl CoA by the consecutive reaction of three enzymes: beta-ketothiolase (EC 2.3.1.9), acetoacetyl CoA reductase (EC 1.1.1.36) and PHB synthase (EC 2.3.1.) in rice roots) [Oryza sativa]; metabolism (poly-3-hydroxybutyrate (PHB) is generated from from acetyl CoA by the consecutivereaction of three enzymes: beta-ketothiolase (EC 2.3.1.9), acetoacetyl CoA reductase (EC 1.1.1.36) and PHB synthase (EC 2.3.1.) in rice roots) [Kalanchoe pinnata]
Source tissue: leaf [Oryza sativa]; addition of acetate (0.1-10 mM) to culture medium of rice seedlings does not increase the content of poly-3-hydroxybutyrate in the rice root or leaf. Enzyme activity is not clearly detectable in rice seedlings [Oryza sativa]; root [Zea mays, Oryza sativa]
pH optimum: 5.5 (assay at) [Zea mays, Oryza sativa, Kalanchoe pinnata]
Temperature optimum: 30 °C (assay at) [Zea mays, Oryza sativa, Kalanchoe pinnata]
Stability: freeze/thaw methods eliminate the enzyme activity in tissues [Oryza sativa]
Names used: acetoacetyl CoA reductase [Zea mays, Oryza sativa, Kalanchoe pinnata]; PhaB [Zea mays, Oryza sativa, Kalanchoe pinnata]

Rodarte, J.V.; Abendroth, J.; Edwards, T.E.; Lorimer, D.D.; Staker, B.L.; Zhang, S.; Myler, P.J.; McLaughlin, K.J. Crystal structure of acetoacetyl-CoA reductase from Rickettsia felis (2021), Acta Crystallogr. Sect. F, 77, 54-60 .
Organisms: Rickettsia felis, Rickettsia felis ATCC VR-1525
Protein: phbB (Q4UN54) [Rickettsia felis, Rickettsia felis ATCC VR-1525]
Natural substrates and products: 3-oxoacyl-CoA + NADPH + H+ <=> (R)-3-hydroxyacyl-CoA + NADP+ [Rickettsia felis, Rickettsia felis ATCC VR-1525]
Cofactors: NADPH [Rickettsia felis]
Subunits: homotetramer (4 * 26000, SDS-PAGE) [Rickettsia felis]; homotetramer (4 * 25700, calculated from amino acid sequence) [Rickettsia felis]
Molecular weight: 101000 Da (gel filtration) [Rickettsia felis]
Crystal structure: sitting drop vapor diffusion method, using 10% (w/v) PEG 8000, 8% (w/v) ethylene glycol, 100 mM HEPES-NaOH pH 7.5 [Rickettsia felis]
Cloning: expressed in Escherichia coli BL21(DE3) cells [Rickettsia felis]
Purification: HisTrap column chromatography and Superdex 75 gel filtration [Rickettsia felis]
Names used: AcAc-CoA reductase [Rickettsia felis]; PhbB [Rickettsia felis]

Blaise, M.; Van Wyk, N.; Baneres-Roquet, F.; Guerardel, Y.; Kremer, L. Binding of NADP+ triggers an open-to-closed transition in a mycobacterial FabG beta-ketoacyl-ACP reductase (2017), Biochem. J., 474, 907-921 .
Organisms: Mycolicibacterium smegmatis, Mycolicibacterium smegmatis mc2155
Protein: MSMEG_6753 (A0R723) [Mycolicibacterium smegmatis, Mycolicibacterium smegmatis mc2155]
Natural substrates and products: acetoacetyl-CoA + NADPH + H+ -> (R)-3-hydroxybutyryl-CoA + NADP+ [Mycolicibacterium smegmatis, Mycolicibacterium smegmatis mc2155]
Substrates and products: no activity is detected when NADPH is replaced by NADH [Mycolicibacterium smegmatis, Mycolicibacterium smegmatis mc2155]
Cofactors: NADPH [Mycolicibacterium smegmatis]
Specific activity: 0.025 µmol/min/mg (at pH 7.0 and 25°C) [Mycolicibacterium smegmatis]
Function: physiological function (the enzyme is dispensable for mycobacterial growth) [Mycolicibacterium smegmatis]
Subunits: homotetramer (4 * 25000, SDS-PAGE) [Mycolicibacterium smegmatis]
Molecular weight: 100000 Da (gel filtration) [Mycolicibacterium smegmatis]
Crystal structure: apo and NADP+-bound enzyme forms, sitting drop vapor diffusion method, using 100 mM Na-HEPES (pH 7.5), 30% (v/v) PEG 400 and 200 mM magnesium chloride hexahydrate for the apo enzyme and 200 mM sodium citrate tribasic dehydrate and 20% (w/v) PEG 3350 for the NADP+-bound enzyme [Mycolicibacterium smegmatis]
Cloning: expressed in Escherichia coli BL21 Rosetta2 (DE3) pLysS cells and a fabG -temperature-sensitive mutant Escherichia coli CL104 strain [Mycolicibacterium smegmatis]
Purification: nickel Sepharose bead chromatography [Mycolicibacterium smegmatis]
Names used: beta-ketoacyl reductase [Mycolicibacterium smegmatis]; ketoacyl reductase [Mycolicibacterium smegmatis]; MSMEG_6753 [Mycolicibacterium smegmatis]

Olavarria, K.; Quakkelaar, C.; van Renselaar, J.; Langerak, D.; van Loosdrecht, M.C.M.; Wahl, S.A. NADH-driven poly-3-hydroxybutyrate accumulation in Escherichia coli Data from enzymatic assays and oxygen-limited continuous cultures (2020), Data Brief, 33, 106588 .
Organisms: Candidatus Accumulibacter phosphatis, Candidatus Accumulibacter phosphatis UW-1, Cupriavidus necator
Protein: C7RM91 [Candidatus Accumulibacter phosphatis, Candidatus Accumulibacter phosphatis UW-1]
Natural substrates and products: acetoacetyl-CoA + NADH + H+ -> 3-hydroxybutyryl-CoA + NAD+ [Cupriavidus necator, Candidatus Accumulibacter phosphatis, Candidatus Accumulibacter phosphatis UW-1]
Cofactors: NADH [Cupriavidus necator, Candidatus Accumulibacter phosphatis]
Cloning: expressed in Escherichia coli BL21(DE3) cells [Cupriavidus necator, Candidatus Accumulibacter phosphatis]
Purification: HisTrap column chromatography [Cupriavidus necator, Candidatus Accumulibacter phosphatis]
Names used: AAR [Cupriavidus necator, Candidatus Accumulibacter phosphatis]; NADH-preferring acetoacetyl-CoA reductase [Cupriavidus necator, Candidatus Accumulibacter phosphatis]; PhaB [Cupriavidus necator, Candidatus Accumulibacter phosphatis]

Singh, A.; Das, M.; Grover, A. Molecular mechanism of acetoacetyl-CoA enhanced kinetics for increased bioplastic production from Cupriavidus necator 428 (2020), J. Biomol. Struct. Dyn., 38, 827-840 .
Organisms: Cupriavidus necator, Cupriavidus necator DSM 428
Protein: phaB (P14697) [Cupriavidus necator, Cupriavidus necator DSM 428]
Natural substrates and products: acetoacetyl-CoA + NADPH + H+ <=> (R)-3-hydroxybutyryl-CoA + NADP+ [Cupriavidus necator, Cupriavidus necator DSM 428]
Cofactors: NADPH [Cupriavidus necator]
Variants: Q47L (the mutant shows with increased enzymatic efficiency compared to the wild type enzyme) [Cupriavidus necator]; T173S (the mutant shows with increased enzymatic efficiency compared to the wild type enzyme) [Cupriavidus necator]
Names used: NADPH-dependent acetoacetyl-coenzyme A reductase [Cupriavidus necator]; PhaB [Cupriavidus necator]

Pu, N.; Wang, M.R.; Li, Z.J. Characterization of polyhydroxyalkanoate synthases from the marine bacterium Neptunomonas concharum JCM17730 (2020), J. Biotechnol., 319, 69-73 .
Organisms: Neptunomonas concharum, Neptunomonas concharum JCM17730
Protein: A0A5P1R8U8, A0A5P1RES5 [Neptunomonas concharum, Neptunomonas concharum JCM17730]
Cofactors: NADPH [Neptunomonas concharum]
Cloning: expressed in Escherichia coli JM109 cells [Neptunomonas concharum]
Names used: PhaB [Neptunomonas concharum]

Olavarria, K.; Carnet, A.; van Renselaar, J.; Quakkelaar, C.; Cabrera, R.; Guedes da Silva, L.; Smids, A.L.; Villalobos, P.A.; van Loosdrecht, M.C.M.; Wahl, S.A. An NADH preferring acetoacetyl-CoA reductase is engaged in poly-3-hydroxybutyrate accumulation in Escherichia coli (2021), J. Biotechnol., 325, 207-216 .
Organisms: Candidatus Accumulibacter phosphatis, Candidatus Accumulibacter phosphatis UW-1
Protein: C7RM91 [Candidatus Accumulibacter phosphatis, Candidatus Accumulibacter phosphatis UW-1]
Natural substrates and products: (R)-3-hydroxybutyryl-CoA + NAD+ <=> acetoacetyl-CoA + NADH + H+ [Candidatus Accumulibacter phosphatis, Candidatus Accumulibacter phosphatis UW-1]; acetoacetyl-CoA + NADH + H+ <=> (R)-3-hydroxybutyryl-CoA + NAD+ [Candidatus Accumulibacter phosphatis, Candidatus Accumulibacter phosphatis UW-1]
Substrates and products: acetoacetyl-CoA + NADPH + H+ -> (R)-3-hydroxybutyryl-CoA + NADP+ [Candidatus Accumulibacter phosphatis, Candidatus Accumulibacter phosphatis UW-1]; no oxidation of (R/S)-3-hydroxybutyryl-CoA is detected when using NADP+ as cofactor [Candidatus Accumulibacter phosphatis, Candidatus Accumulibacter phosphatis UW-1]
Cofactors: NADH (the enzyme clearly prefers NADH over NADPH) [Candidatus Accumulibacter phosphatis]
KM: 0.0077 mM for NADH (recombinant enzyme, at pH 7.5 and 25°C) [Candidatus Accumulibacter phosphatis]; 0.0443 mM for NADPH (recombinant enzyme, at pH 7.5 and 25°C) [Candidatus Accumulibacter phosphatis]; 0.0567 mM for acetoacetyl-CoA (recombinant enzyme, with NADH as cosubstrate, at pH 7.5 and 25°C) [Candidatus Accumulibacter phosphatis]; 0.318 mM for acetoacetyl-CoA (recombinant enzyme, with NADPH as cosubstrate, at pH 7.5 and 25°C) [Candidatus Accumulibacter phosphatis]
kcat: 0.095 s-1 for NADPH (recombinant enzyme, at pH 7.5 and 25°C) [Candidatus Accumulibacter phosphatis]; 0.131 s-1 for acetoacetyl-CoA (recombinant enzyme, with NADPH as cosubstrate, at pH 7.5 and 25°C) [Candidatus Accumulibacter phosphatis]; 8.92 s-1 for NADH (recombinant enzyme, at pH 7.5 and 25°C) [Candidatus Accumulibacter phosphatis]; 11.6 s-1 for acetoacetyl-CoA (recombinant enzyme, with NADH as cosubstrate, at pH 7.5 and 25°C) [Candidatus Accumulibacter phosphatis]
Specific activity: 0.07 µmol/min/mg (native enzyme, forward reaction, using NADPH as cosubstrate, at pH 7.5 and 25°C) [Candidatus Accumulibacter phosphatis]; 0.25 µmol/min/mg (recombinant enzyme, forward reaction, using NADPH as cosubstrate, at pH 7.5 and 25°C) [Candidatus Accumulibacter phosphatis]; 0.61 µmol/min/mg (native enzyme, backward reaction, using NADH as cosubstrate, at pH 7.5 and 25°C) [Candidatus Accumulibacter phosphatis]; 1.96 µmol/min/mg (recombinant enzyme, forward reaction, using NADH as cosubstrate, at pH 7.5 and 25°C) [Candidatus Accumulibacter phosphatis]; 14 µmol/min/mg (native enzyme, forward reaction, using NADH as cosubstrate, at pH 7.5 and 25°C) [Candidatus Accumulibacter phosphatis]
Cloning: expressed in Escherichia coli BL21(DE3) cells [Candidatus Accumulibacter phosphatis]
Names used: AAR [Candidatus Accumulibacter phosphatis]; NADH-preferring acetoacetyl-CoA reductase [Candidatus Accumulibacter phosphatis]; PhaB [Candidatus Accumulibacter phosphatis]